Myd88: innate immunity interactions
Curated in InnateDB. Organism: Mus musculus.

- Bcl2 interacts with Myd88 (physical association). coimmunoprecipitation, macrophage, ascites, PMID 18772134; affinity chromatography technology, PMID 18772134
- Btk interacts with Myd88 (physical association). anti bait coimmunoprecipitation, macrophage, PMID 21441935; anti tag coimmunoprecipitation, epithelial cell, embryonic kidney cell line, PMID 21441935
- Cblb interacts with Myd88 (physical association). coimmunoprecipitation, peritoneal macrophage, PMID 20639876; anti bait coimmunoprecipitation, macrophage, bone marrow, PMID 20639876; anti tag coimmunoprecipitation, epithelial cell, embryonic kidney cell line, PMID 20639876; affinity chromatography technology, PMID 17618294; affinity chromatography technology, PMID 20639876
- Complex of 10 interactors (physical association). anti bait coimmunoprecipitation, macrophage, bone marrow, PMID 19898473
- Complex of 10 interactors (physical association; Tlr4 dna). anti bait coimmunoprecipitation, macrophage, ascites, PMID 21911421
- Complex of 3 interactors (physical association). anti bait coimmunoprecipitation, macrophage, ascites, PMID 22493489
- Complex of 3 interactors (physical association). anti tag coimmunoprecipitation, fibroblast, kidney, PMID 20400501
- Complex of 3 interactors (physical association). anti tag coimmunoprecipitation, fibroblast, kidney, PMID 20400501; pull down, PMID 20400501
- Complex of 3 interactors (physical association). anti tag coimmunoprecipitation, kidney cell line, PMID 11909531
- Complex of 3 interactors (physical association). coimmunoprecipitation, embryonic fibroblast cell line, PMID 17785432
- Complex of 3 interactors (physical association). coimmunoprecipitation, kidney tumor cell, PMID 15492225
- Complex of 5 interactors (physical association). coimmunoprecipitation, peritoneal macrophage, peritoneum, PMID 16951688
- Complex of 5 interactors (ubiquitination reaction; Rnf41 as enzyme, Myd88 as enzyme target, UBE2D1 as enzyme, UBE2N as enzyme, TMEM189-UBE2V1 as enzyme). enzymatic study, PMID 19483718
- Complex of 7 interactors (physical association). anti bait coimmunoprecipitation, macrophage, ascites, PMID 19898473
- Complex of 8 interactors (physical association). anti bait coimmunoprecipitation, macrophage, bone marrow, PMID 19898473
- Complex of 8 interactors (physical association; Tlr9 dna). anti bait coimmunoprecipitation, macrophage, ascites, PMID 21911421
- Flii interacts with Myd88 (physical association). anti bait coimmunoprecipitation, fibroblast, embryonic fibroblast cell line, PMID 20400501; affinity chromatography technology, PMID 15952741
- Hdac6 interacts with Myd88 (physical association). anti bait coimmunoprecipitation, macrophage, ascites, PMID 20837465
- Il1r1 physically interacts with Myd88 (physical interaction). gst pull down, kidney cell line, PMID 15004556; coimmunoprecipitation, T cell, T-cell lymphoma cell, PMID 10854325
- Irak2 interacts with Myd88 (physical association). anti tag coimmunoprecipitation, PMID 22011580; anti bait coimmunoprecipitation, bone marrow-derived macrophage, PMID 26732763
- Irak4 physically interacts with Myd88 (physical interaction). two hybrid, PMID 12538665; anti tag coimmunoprecipitation, kidney cell line, PMID 12538665; protein complementation assay, PMID 19378012
- Irf1 interacts with Myd88 (physical association; Irf1 dna). anti tag coimmunoprecipitation, embryonic kidney cell line, PMID 17273999
- Irf1 interacts with Myd88 (physical association; Myd88 dna). electrophoretic mobility supershift assay, myeloblast, myelocytic leukemia cell line, PMID 7567467
- Irf2 interacts with Myd88 (physical association; Myd88 dna). electrophoretic mobility supershift assay, myeloblast, myelocytic leukemia cell line, PMID 7567467
- Irf4 physically interacts with Myd88 (physical interaction). anti tag coimmunoprecipitation, kidney cell line, PMID 16236719; fluorescent resonance energy transfer, kidney cell line, PMID 16236719
- Irf5 physically interacts with Myd88 (physical interaction). anti tag coimmunoprecipitation, kidney cell line, PMID 16236719; anti tag coimmunoprecipitation, kidney cell line, PMID 15665823; fluorescent resonance energy transfer, macrophage, ascites, PMID 15665823; unspecified method, PMID 15665823
- Mir149 interacts with Myd88 (transcriptional regulation; Mir149 dna, Myd88 rna). fluorescence technology, epithelial cell, embryonic kidney cell line, PMID 24375488
- Mir203 interacts with Myd88 (transcriptional regulation; Mir203 rna, Myd88 rna). enzymatic study, macrophage, ascites, PMID 23522925
- Mta1 interacts with Myd88 (transcriptional regulation). chromatin immunoprecipitation assay, macrophage, ascites, PMID 20702415
- Mtap1s interacts with Myd88 (physical association). anti bait coimmunoprecipitation, macrophage, ascites, PMID 26565030
- Myd88 interacts with Becn1 (physical association). coimmunoprecipitation, macrophage, ascites, PMID 18772134; affinity chromatography technology, PMID 18772134
- Myd88 interacts with IFNGR1 (physical association). anti bait coimmunoprecipitation, epithelial cell, embryonic kidney cell line, PMID 16491077
- Myd88 interacts with Ifngr1 (physical association). coimmunoprecipitation, macrophage, ascites, PMID 16491077
- Myd88 interacts with Il17rd (physical association). anti tag coimmunoprecipitation, epithelial cell, embryonic kidney cell line, PMID 25808990
- Myd88 interacts with Irak1 (physical association). coimmunoprecipitation, PMID 10854325; anti bait coimmunoprecipitation, macrophage, PMID 21441935; affinity chromatography technology, PMID 15952741; anti tag coimmunoprecipitation, PMID 22011580; anti bait coimmunoprecipitation, bone marrow-derived macrophage, PMID 26732763
- Myd88 interacts with Irak4 (physical association). anti bait coimmunoprecipitation, PMID 24529375; anti tag coimmunoprecipitation, PMID 22011580; tandem affinity purification, PMID 16306937; anti bait coimmunoprecipitation, macrophage, bone marrow-derived macrophage, PMID 26651944; anti bait coimmunoprecipitation, macrophage, bone marrow-derived macrophage, PMID 26732763
- Myd88 interacts with MAP3K11 (physical association). coimmunoprecipitation, epithelial cell, embryonic kidney cell line, PMID 16491077
- Myd88 interacts with Rnf41 (physical association). anti tag coimmunoprecipitation, peritoneal macrophage, peritoneum, PMID 19483718; affinity chromatography technology, PMID 19483718
- Myd88 interacts with TLR9 (physical association). anti tag coimmunoprecipitation, macrophage, ascites, PMID 18758466
- Myd88 interacts with Tlr2 (physical association; Myd88 rna). anti bait coimmunoprecipitation, myenteric plexus, PMID 23994200
- Myd88 interacts with Tlr4 (physical association). coimmunoprecipitation, macrophage, ascites, PMID 18772134; coimmunoprecipitation, macrophage, ascites, PMID 19265160; pull down, kidney cell line, PMID 18927610; anti bait coimmunoprecipitation, macrophage, peritoneal macrophage, PMID 17446211; coimmunoprecipitation, macrophage, ascites, PMID 19027002; anti bait coimmunoprecipitation, macrophage, peritoneum, PMID 21846723; affinity chromatography technology, PMID 19898473; affinity chromatography technology, PMID 17618294; affinity chromatography technology, PMID 18772134; anti bait coimmunoprecipitation, macrophage, bone marrow, PMID 25808990
- Myd88 interacts with Tlr4 (physical association; Tlr4 dna). coimmunoprecipitation, macrophage, ascites, PMID 18772134; coimmunoprecipitation, macrophage, ascites, PMID 19265160; pull down, kidney cell line, PMID 18927610; anti bait coimmunoprecipitation, macrophage, peritoneal macrophage, PMID 17446211; coimmunoprecipitation, macrophage, ascites, PMID 19027002; anti bait coimmunoprecipitation, macrophage, peritoneum, PMID 21846723; affinity chromatography technology, PMID 19898473; affinity chromatography technology, PMID 17618294; affinity chromatography technology, PMID 18772134; anti bait coimmunoprecipitation, macrophage, bone marrow, PMID 25808990
- Myd88 physically interacts with Irak1 (physical interaction; Myd88 dna). anti tag coimmunoprecipitation, kidney cell line, PMID 10854325; coimmunoprecipitation, embryonic fibroblast cell line, PMID 17785432; far western blotting, PMID 21743479
- Myd88 physically interacts with Irf7 (physical interaction). anti tag coimmunoprecipitation, kidney cell line, PMID 15492225; anti tag coimmunoprecipitation, kidney cell line, PMID 16236719; unspecified method, PMID 15665823
- Myd88 physically interacts with Myd88 (physical interaction). anti tag coimmunoprecipitation, kidney cell line, PMID 11909531
- Myd88 physically interacts with Tlr4 (physical interaction). anti tag coimmunoprecipitation, kidney cell line, PMID 10952994; two hybrid, PMID 12941697; protein complementation assay, PMID 19378012
- Nxn interacts with Myd88 (physical association). anti tag coimmunoprecipitation, fibroblast, kidney, PMID 20400501; anti bait coimmunoprecipitation, fibroblast, embryonic fibroblast cell line, PMID 20400501
- Ptk2 interacts with Myd88 (physical association). anti bait coimmunoprecipitation, macrophage, ascites, PMID 22493489
- Rela interacts with Myd88 (physical association). electrophoretic mobility supershift assay, macrophage, ascites, PMID 20702415
- Rela interacts with Myd88 (transcriptional regulation). chromatin immunoprecipitation assay, macrophage, ascites, PMID 20702415
- Sqstm1 interacts with Myd88 (physical association). anti bait coimmunoprecipitation, macrophage, ascites, PMID 20837465
- Stat1 interacts with Myd88 (physical association; Myd88 dna). electrophoretic mobility supershift assay, myeloblast, myelocytic leukemia cell line, PMID 7567467
- Stat4 interacts with Myd88 (transcriptional regulation; Myd88 dna). chromatin immunoprecipitation array, CD4-positive helper T cell, PMID 19710469
- Syk interacts with Myd88 (physical association). coimmunoprecipitation, peritoneal macrophage, PMID 20639876; anti bait coimmunoprecipitation, macrophage, bone marrow, PMID 20639876
- Tirap interacts with Myd88 (physical association). coimmunoprecipitation, endothelial cell, lung, PMID 19948740
- Tnfrsf13b interacts with Myd88 (physical association). anti bait coimmunoprecipitation, B cell, spleen, PMID 20676093
- Traf3 physically interacts with Myd88 (physical interaction). coimmunoprecipitation, macrophage, ascites, PMID 16306937; pull down, PMID 19898473
- Traf6 interacts with Myd88 (physical association). coimmunoprecipitation, macrophage, ascites, PMID 19027002; anti tag coimmunoprecipitation, PMID 16306937; anti tag coimmunoprecipitation, PMID 22011580; anti bait coimmunoprecipitation, macrophage, bone marrow, PMID 25808990
- Traf6 physically interacts with Myd88 (physical interaction). coimmunoprecipitation, macrophage, ascites, PMID 16306937; pull down, PMID 19898473